References for The Dihydrazide/Dialdehyde Anion Nanochannel (DDA-NC) Family (TC 1.D.152)
============================================================

Zhang, C., J. Zhang, W. Li, S. Mao, and Z. Dong. (2021). Anion Transmembrane Nanochannels from Pore-Forming Helices Constructed by the Dynamic Covalent Reaction of Dihydrazide and Dialdehyde Units. Chempluschem 86: 492-495.